Organism: Fusarium sp. (strain FN080326)

Member: Hybrid PKS-NRPS synthetase fsa1, gene fsa1, UniProt A0A0E4AZP0, EC 2.3.1.-, 6.3.2.-
  L-serine + 7 malonyl-CoA + acetyl-CoA + 2 S-adenosyl-L-methionine + 8 NADPH + ATP + 11 H(+) => (5S)-3-[(2E,6R,8E,10E,12E)-2,6-dimethyltetradeca-2,8,10,12-tetraenoyl]-5-(hydroxymethyl)pyrrolidine-2,4-dione + AMP + 2 S-adenosyl-L-homocysteine + 7 CO2 + diphosphate + 8 NADP(+) + 8 CoA + 6 H2O [RHEA:67324] PMID:25770422
  Evidence for the pathway: experimental (PMID:25770422)
Member: Diels-Alderase fsa2, gene fsa2, UniProt A0A0E4AYE7, EC 5.5.1.-
  (5S)-3-[(2E,6R,8E,10E,12E)-2,6-dimethyltetradeca-2,8,10,12-tetraenoyl]-5-(hydroxymethyl)pyrrolidine-2,4-dione => trichosetin [RHEA:67328] PMID:28401214, PMID:34121297
  Function: Diels-Alderase; part of the gene cluster that mediates the biosynthesis of the HIV-1 integrase inhibitor equisetin and of fusarisetin A, both trans-fused decalin-containing tetramic acids showing also antimicrobial activity (PubMed:25770422). The PKS module of fsa1 together with the enoylreductase fsa3 catalyze the formation of the polyketide unit which is then conjugated to L-serine by the condensation domain of the fsa1 NRPS module (PubMed:25770422). Activity of the Dieckmann cyclase domain (RED) results in release of the Dieckmann product intermediate (PubMed:25770422). Diels-Alderase fsa2 is involved in endo-selective Diels-Alder cycloaddition to form the decalin ring, leading to the production of N-desmethylequisetin also called trichosetin (PubMed:25770422, PubMed:28401214, PubMed:29972614, PubMed:34121297). Subsequent N-methylation is carried out by fsa4 to give equisetin (PubMed:25770422). The enzymatic gene responsible for the conversion of equisetin to fusarisetin A has not been identified yet and is probably located outside of the fsa cluster (PubMed:28401214).
  Evidence for the pathway: experimental (PMID:25770422, PMID:28401214)
Member: Trans-enoyl reductase fsa3, gene fsa3, UniProt A0A0E4FKF7, EC 1.-.-.-
  L-serine + 7 malonyl-CoA + acetyl-CoA + 2 S-adenosyl-L-methionine + 8 NADPH + ATP + 11 H(+) => (5S)-3-[(2E,6R,8E,10E,12E)-2,6-dimethyltetradeca-2,8,10,12-tetraenoyl]-5-(hydroxymethyl)pyrrolidine-2,4-dione + AMP + 2 S-adenosyl-L-homocysteine + 7 CO2 + diphosphate + 8 NADP(+) + 8 CoA + 6 H2O [RHEA:67324] PMID:25770422
  Function: Trans-enoyl reductase; part of the gene cluster that mediates the biosynthesis of HIV-1 integrase inhibitor equisetin and of fusarisetin A, both trans-fused decalin-containing tetramic acids showing also antimicrobial activity (PubMed:25770422). The PKS module of fsa1 together with the enoylreductase fsa3 catalyze the formation of the polyketide unit which is then conjugated to L-serine by the condensation domain of the fsa1 NRPS module (PubMed:25770422). Activity of the Dieckmann cyclase domain (RED) results in release of the Dieckmann product intermediate (PubMed:25770422). Diels-Alderase fsa2 is involved in endo-selective Diels-Alder cycloaddition to form the decalin ring, leading to the production of N-desmethylequisetin also called trichosetin (PubMed:25770422, PubMed:28401214, PubMed:29972614, PubMed:34121297). Subsequent N-methylation is carried out by fsa4 to give equisetin (PubMed:25770422). The enzymatic gene responsible for the conversion of equisetin to fusarisetin A has not been identified yet and is probably located outside of the fsa cluster (PubMed:28401214).
  Evidence for the pathway: experimental (PMID:25770422)
Member: Methyltransferase fsa4, gene fsa4, UniProt A0A0E3VJW8, EC 2.1.1.-
  Function: Methyltransferase; part of the gene cluster that mediates the biosynthesis of HIV-1 integrase inhibitor equisetin and of fusarisetin A, both trans-fused decalin-containing tetramic acids showing also antimicrobial activity (PubMed:25770422). The PKS module of fsa1 together with the enoylreductase fsa3 catalyze the formation of the polyketide unit which is then conjugated to L-serine by the condensation domain of the fsa1 NRPS module (PubMed:25770422). Activity of the Dieckmann cyclase domain (RED) results in release of the Dieckmann product intermediate (PubMed:25770422). Diels-Alderase fsa2 is involved in endo-selective Diels-Alder cycloaddition to form the decalin ring, leading to the production of N-desmethylequisetin also called trichosetin (PubMed:25770422, PubMed:28401214, PubMed:29972614, PubMed:34121297). Subsequent N-methylation is carried out by fsa4 to give equisetin (PubMed:25770422). The enzymatic gene responsible for the conversion of equisetin to fusarisetin A has not been identified yet and is probably located outside of the fsa cluster (PubMed:28401214).
  Evidence for the pathway: experimental (PMID:25770422)

Pathway: Mycotoxin biosynthesis in Fusarium sp. (strain FN080326).
